Organism: Aeropyrum pernix (strain ATCC 700893 / DSM 11879 / JCM 9820 / NBRC 100138 / K1)

Sub-pathway: heme O from protoheme
Step 1 of 1: Protoheme IX farnesyltransferase, gene ctaB (APE_1878), UniProt Q9YAR5, EC 2.5.1.141
  heme b + (2E,6E)-farnesyl diphosphate + H2O = Fe(II)-heme o + diphosphate [RHEA:28070]
  Location: Cell membrane; Multi-pass membrane protein
  Evidence for the pathway: by sequence model

Pathway: heme O biosynthesis (porphyrin-containing compound metabolism) in Aeropyrum pernix (strain ATCC 700893 / DSM 11879 / JCM 9820 / NBRC 100138 / K1).
